Protein complexes predicted from mass spectrometry experiments, hu.MAP 3.0, confidence level 1 of 6 (1 is the highest)
Organism: Homo sapiens
Each line gives the genes, then the name.

HAT1, ATRX, NASP, P62805, P84243, CHAF1A, NPAT, H3-7 -> Complex 01440.1
ROCK2, ROCK1 -> Complex 01441.1
ALKBH1, RAB20 -> Complex 01442.1
SYNJ2, MDC1, SH3D19, ARHGAP17, RTKN2, SH3KBP1, STAP1, CD2AP -> Complex 01443.1
POLR2L, POLR2M, RPAP1 -> Complex 01444.1
ARRB2, ARR3, BRPF1, UTP25 -> Complex 01445.1
B3GLCT, ADAMTS18 -> Complex 01446.1
SHMT2, BRCC3, ABRAXAS2, ABRAXAS1, C9orf85, UIMC1, BABAM1, BABAM2 -> Complex 01447.1
ZBTB14, RAD1, HUS1, RAD17, HUS1B, RAD9A -> Complex 01448.1
RFC1, SRFBP1 -> Complex 01449.1
LRRC52, OR10A4 -> Complex 01450.1
LPL, GALC, EEF2KMT -> Complex 01451.1
EPN2, CRTC2, CRTC3, PKP2, NUMBL -> Complex 01452.1
GABARAPL1, ATG4B -> Complex 01453.1
PPID, TMEM255B -> Complex 01454.1
CSRP2, ZNF100, CCDC71L, NEUROG2, NEUROG3 -> Complex 01455.1
O43316, PITRM1, TEKT3, REG4 -> Complex 01456.1
HSD3B1, HSD3B2, MTHFR -> Complex 01457.1
SYCE3, CAMSAP2, KIFC3 -> Complex 01458.1
TBX18, LENG1, TBX20 -> Complex 01459.1
ZNF724, TIMM50 -> Complex 01460.1
FAM193B, TRIM10 -> Complex 01461.1
HSCB, PRRC1 -> Complex 01462.1
RBCK1, SHFL -> Complex 01463.1
COX7A2L, MT-CO1, MT-CO3, COX5A -> Complex 01464.1
ENTHD1, LRRC45 -> Complex 01465.1
FKBP4, MGME1, CBLC -> Complex 01466.1
USP2, NPSR1 -> Complex 01467.1
OSBPL2, RNF14 -> Complex 01468.1
SIRT5, BAIAP2L1 -> Complex 01469.1
INSL4, ZFAND2A -> Complex 01470.1
TLL1, BMP1, LCN6 -> Complex 01471.1
SLC16A7, FPR2, GPR155, NIPA2 -> Complex 01472.1
PJA2, DDX11 -> Complex 01473.1
HNRNPDL, RBM14 -> Complex 01474.1
IDH1, PGD, ARHGDIA -> Complex 01475.1
RAB27B, RAB27A, SYTL3, SYTL1, SYTL5, SYTL4, MLPH, SYTL2, RPH3AL -> Complex 01476.1
EYA4, SIX5 -> Complex 01477.1
PTGR1, STING1 -> Complex 01478.1
SHC1, RFFL -> Complex 01479.1
